MNXR185947: reaction in the MetaNetX namespace

Reaction: UTP + formate = CO2 + H2O
Not balanced or not checked.
Compounds:
- UTP (MNXM1101474; chebi:46398), C9H11N2O15P3, charge -4, SMILES O=C1C=CN([C@@H]2O[C@H](COP(=O)([O-])OP(=O)([O-])OP(=O)([O-])[O-])[C@@H](O)[C@H]2O)C(=O)N1
- formate (MNXM39; chebi:15740), CHO2, charge -1, SMILES [H]C(=O)[O-]
- CO2 (MNXM13; chebi:16526), CO2, charge 0, SMILES O=C=O
- H2O (WATER; mnx:WATER), H2O, charge 0, SMILES [H]O[H]

The same reaction in each source database:
- ModelSEED rxn44805: Formate + UTP + H+ = H2O + CO2
